Pathway figure: RAD52 as a Potential Target for Synthetic Lethality-Based Anticancer Therapies
Paper: RAD52 as a Potential Target for Synthetic Lethality-Based Anticancer Therapies. Monika Toma, et al. Cancers (Basel). 2019 Oct;11(10):1561. PMC6827130, F3
Automatic matches of the figure's words to Homo sapiens gene names (unchecked): BRCA1, BRCA2, PRKDC, LDB1, PARP1, RAD52

Caption: Dual synthetic lethality strategies: (A) Dual cellular synthetic lethality—inhibition (inh) of PARP1 gives a chance to simultaneously eliminate DNA-PK (DNA-dependent protein kinase)—deficient quiescent and BRCA (breast cancer susceptibility protein)-deficient proliferating cancer cells accumulating high numbers of DSBs, with no harm for BRCA-proficient normal cells; (B) dual pathway synthetic lethality—simultaneous inhibition of RAD52 and PARP1 exerts synergistic synthetic lethality effect against BRCA-deficient cancer cells with no toxicity to BRCA-proficient cells; (C) dual molecular synthetic lethality—anti-PARP1 activity of the combination of NAD-like inhibitor (NLi) reducing the catalytic activity of PARP and non-NAD-like inhibitor (nNLi), which abolishes activation of PARP1 by histone H4, resulting in synergistic effect eliminating BRCA-deficient cancer cells.
